CST3 (Homo sapiens): relations recorded in Comparative Toxicogenomics Database
Pathway Commons computed the links between genes from records about chemicals. Many just mean that two genes share a chemical or a treatment in the cited papers.

CST3 has its expression controlled by NOG [PMID 27188386]; SLC22A2 [PMID 22525860].
CST3 is affected by 3-chloropropane-1,2-diol [PMID 33651226]; 4-phenylbutyric acid [PMID 33651226]; 5-aza-2'-deoxycytidine [PMID 17330099]; 5-azacytidine [PMID 20823114]; Arsenic Trioxide [PMID 15725085]; CGP 52608 [PMID 28238834]; Phytolaccoside E [PMID 36460195]; Selenium [PMID 19244175]; Vitamin E [PMID 19244175]; all-trans-retinoic acid [PMID 15498508, 21934132, 33167477]; benzene [PMID 20036648]; bisphenol A [PMID 30903817, 31601247]; butan-1-ol [PMID 29432896]; cadmium atom [PMID 24376830]; calcium dichloride [PMID 25824407]; chloropicrin [PMID 26352163, 28476498]; choline [PMID 17616785]; cimetidine [PMID 22525860]; cisplatin [PMID 22525860, 27392435, 27594783]; cobalt dichloride [PMID 22079246]; copper(II) sulfate [PMID 19549813]; cyclosporin A [PMID 25562108]; dorsomorphin [PMID 27188386]; doxorubicin [PMID 29803840]; ethanol [PMID 29432896].
CST3 is affected by ethyl methanesulfonate [PMID 23649840]; fluoride salt [PMID 29800643]; formaldehyde [PMID 23649840]; isotretinoin [PMID 20436886]; methyl methanesulfonate [PMID 23649840]; perfluorooctanoic acid [PMID 26879310]; phenylmercury acetate [PMID 26272509, 27188386]; potassium dichromate [PMID 23718831]; sarin [PMID 19522546]; sodium arsenite [PMID 22714537]; succimer [PMID 26378955]; sunitinib [PMID 31533062]; tamibarotene [PMID 15498508]; testosterone [PMID 33359661]; triclosan [PMID 30510588]; valproic acid [PMID 15901671, 19136453, 25979313, 28001369]; vorinostat [PMID 17330099]; zoledronic acid [PMID 28871336].
CST3 is in a complex with RORA.